Ube2d3 (MGI:MGI:1913355)
GO-CAM causal activity model. Organism: Mus musculus.

Annotated activities:
- Ube2d3 acts causally upstream of or within proteasome-mediated ubiquitin-dependent protein catabolic process [PMID 15601779]
- Ube2d3 has protein binding; input Ube4b [PMID 23509263]
- Ube2d3 has ubiquitin conjugating enzyme activity [GO_REF:0000008]